RHEA:74823: 2-(4Z,7Z,10Z,13Z,16Z,19Z-docosahexaenoyl)-sn-glycero-3-phosphocholine + octadecanoyl-CoA = 1-octadecanoyl-2-(4Z,7Z,10Z,13Z,16Z,19Z-docosahexaenoyl)-sn-glycero-3-phosphocholine + CoA

Left side:
- 2-(4Z,7Z,10Z,13Z,16Z,19Z-docosahexaenoyl)-sn-glycero-3-phosphocholine [2-(4Z,7Z,10Z,13Z,16Z,19Z)-docosahexaenoyl-sn-glycero-3-phosphocholine]: CHEBI:76085; formula C30H50NO7P, charge 0; SMILES CC/C=C\C/C=C\C/C=C\C/C=C\C/C=C\C/C=C\CCC(=O)O[C@H](CO)COP(=O)([O-])OCC[N+](C)(C)C
- octadecanoyl-CoA [stearoyl-CoA(4−)]: CHEBI:57394; formula C39H66N7O17P3S, charge -4; SMILES CCCCCCCCCCCCCCCCCC(=O)SCCNC(=O)CCNC(=O)[C@H](O)C(C)(C)COP(=O)([O-])OP(=O)([O-])OC[C@H]1O[C@@H](n2cnc3c(N)ncnc32)[C@H](O)[C@@H]1OP(=O)([O-])[O-]
Right side:
- 1-octadecanoyl-2-(4Z,7Z,10Z,13Z,16Z,19Z-docosahexaenoyl)-sn-glycero-3-phosphocholine: CHEBI:84829; formula C48H84NO8P, charge 0; SMILES CC/C=C\C/C=C\C/C=C\C/C=C\C/C=C\C/C=C\CCC(=O)O[C@H](COC(=O)CCCCCCCCCCCCCCCCC)COP(=O)([O-])OCC[N+](C)(C)C
- CoA [coenzyme A(4−)]: CHEBI:57287; formula C21H32N7O16P3S, charge -4; SMILES CC(C)(COP(=O)([O-])OP(=O)([O-])OC[C@H]1O[C@@H](n2cnc3c(N)ncnc32)[C@H](O)[C@@H]1OP(=O)([O-])[O-])[C@@H](O)C(=O)NCCC(=O)NCCS
Reaction SMILES (left to right): CC/C=C\C/C=C\C/C=C\C/C=C\C/C=C\C/C=C\CCC(=O)O[C@H](CO)COP(=O)([O-])OCC[N+](C)(C)C.CCCCCCCCCCCCCCCCCC(=O)SCCNC(=O)CCNC(=O)[C@H](O)C(C)(C)COP(=O)([O-])OP(=O)([O-])OC[C@H]1O[C@@H](N2C=NC3=C2N=CN=C3N)[C@H](O)[C@@H]1OP(=O)([O-])[O-]>>CC/C=C\C/C=C\C/C=C\C/C=C\C/C=C\C/C=C\CCC(=O)O[C@H](COC(=O)CCCCCCCCCCCCCCCCC)COP(=O)([O-])OCC[N+](C)(C)C.CC(C)(COP(=O)([O-])OP(=O)([O-])OC[C@H]1O[C@@H](N2C=NC3=C2N=CN=C3N)[C@H](O)[C@@H]1OP(=O)([O-])[O-])[C@@H](O)C(=O)NCCC(=O)NCCS
Status: approved, chemically balanced.
Gene Ontology function: GO:0047190 2-acylglycerophosphocholine O-acyltransferase activity
Specific form of: a 2-acyl-sn-glycero-3-phosphocholine + an acyl-CoA = a 1,2-diacyl-sn-glycero-3-phosphocholine + CoA (RHEA:10332)

Enzymes curated in Swiss-Prot (2 proteins, 2 organisms):
- Homo sapiens (Human): LPGAT1, Acyl-CoA:lysophosphatidylglycerol acyltransferase 1 (Q92604; experimental; PMID:36049524)
- Mus musculus (Mouse): Lpgat1, Acyl-CoA:lysophosphatidylglycerol acyltransferase 1 (Q91YX5; by similarity)

Literature: PMID:36049524
